Pathway figure: Molecular mechanisms of regulation of the BR-dependent gene expression in rice and other monocots
Paper: Exploring the Brassinosteroid Signaling in Monocots Reveals Novel Components of the Pathway and Implications for Plant Breeding. Damian Gruszka. Int J Mol Sci. 2020 Jan;21(1):354. PMC6982108, F2
Possible Homo sapiens genes, matched automatically to the figure's text: ARF1

Caption: Molecular mechanisms of regulation of the BR-dependent gene expression in rice and other monocots. Transcription factors are shown as ovals, other proteins are depicted as rectangles. Green arrows indicate stimulation, whereas red lines with the bullet points represent suppression. Detailed description is given in the text. Some of the interactions and responses were described in maize (C) and wheat (D).
